Anti-tumor mechanism of Lycosin-I
Spider venom peptides as potential drug candidates due to their anticancer and antinociceptive activities. Ting Wu, et al. J Venom Anim Toxins Incl Trop Dis. 2019;25:e146318. PMC6551028, F4

The anti-tumor mechanism of Lycosin-I. Lycosin-I penetrates into cytoplasm and upregulates p27 mRNA and protein expression to inhibit the cell cycle. Lycosin-I can bind with mitochondria membrane and promote a mitochondria-mediated death pathway to induce tumor cell apoptosis. Cyt c: cytochrome c.
